PRMT3 (protein arginine methyltransferase 3)
Signalling relations curated in SPIKE. Organism: Homo sapiens.

Interacts with: HNRNPK [PMID 19101556]